Source: MiMeDB, the Microbial Metabolites Database

Reactions (main precursor => main product):
CL(14:1(9Z)/15:1(11Z)/15:1(11Z)/16:1(9Z)) => 2-MLCL(14:1(9Z)/0:0/15:1(11Z)/16:1(9Z)); enzyme: Cardiolipin-specific deacylase 1, mitochondrial; found in 2 microbes, among them Saccharomyces cerevisiae, Schizosaccharomyces pombe; source RHEA
CL(14:1(9Z)/15:1(11Z)/15:1(11Z)/18:0) => 2-MLCL(14:1(9Z)/0:0/15:1(11Z)/18:0); enzyme: Cardiolipin-specific deacylase 1, mitochondrial; found in 2 microbes, among them Saccharomyces cerevisiae, Schizosaccharomyces pombe; source RHEA
CL(14:1(9Z)/15:1(11Z)/15:1(11Z)/18:1(11Z)) => 2-MLCL(14:1(9Z)/0:0/15:1(11Z)/18:1(11Z)); enzyme: Cardiolipin-specific deacylase 1, mitochondrial; found in 2 microbes, among them Saccharomyces cerevisiae, Schizosaccharomyces pombe; source RHEA
CL(14:1(9Z)/15:1(11Z)/15:1(11Z)/18:1(9Z)) => 2-MLCL(14:1(9Z)/0:0/15:1(11Z)/18:1(9Z)); enzyme: Cardiolipin-specific deacylase 1, mitochondrial; found in 2 microbes, among them Saccharomyces cerevisiae, Schizosaccharomyces pombe; source RHEA
CL(14:1(9Z)/15:1(11Z)/15:1(11Z)/20:0) => 2-MLCL(14:1(9Z)/0:0/15:1(11Z)/20:0); enzyme: Cardiolipin-specific deacylase 1, mitochondrial; found in 2 microbes, among them Saccharomyces cerevisiae, Schizosaccharomyces pombe; source RHEA
CL(14:1(9Z)/15:1(11Z)/15:1(11Z)/20:1(11Z)) => 2-MLCL(14:1(9Z)/0:0/15:1(11Z)/20:1(11Z)); enzyme: Cardiolipin-specific deacylase 1, mitochondrial; found in 2 microbes, among them Saccharomyces cerevisiae, Schizosaccharomyces pombe; source RHEA
CL(14:1(9Z)/15:1(11Z)/15:1(11Z)/20:1(13Z)) => 2-MLCL(14:1(9Z)/0:0/15:1(11Z)/20:1(13Z)); enzyme: Cardiolipin-specific deacylase 1, mitochondrial; found in 2 microbes, among them Saccharomyces cerevisiae, Schizosaccharomyces pombe; source RHEA
CL(14:1(9Z)/15:1(11Z)/15:1(11Z)/22:0) => 2-MLCL(14:1(9Z)/0:0/15:1(11Z)/22:0); enzyme: Cardiolipin-specific deacylase 1, mitochondrial; found in 2 microbes, among them Saccharomyces cerevisiae, Schizosaccharomyces pombe; source RHEA
CL(14:1(9Z)/15:1(11Z)/15:1(11Z)/22:1(11Z)) => 2-MLCL(14:1(9Z)/0:0/15:1(11Z)/22:1(11Z)); enzyme: Cardiolipin-specific deacylase 1, mitochondrial; found in 2 microbes, among them Saccharomyces cerevisiae, Schizosaccharomyces pombe; source RHEA
CL(14:1(9Z)/15:1(11Z)/15:1(11Z)/22:1(9Z)) => 2-MLCL(14:1(9Z)/0:0/15:1(11Z)/22:1(9Z)); enzyme: Cardiolipin-specific deacylase 1, mitochondrial; found in 2 microbes, among them Saccharomyces cerevisiae, Schizosaccharomyces pombe; source RHEA
CL(14:1(9Z)/15:1(11Z)/15:1(11Z)/24:0) => 2-MLCL(14:1(9Z)/0:0/15:1(11Z)/24:0); enzyme: Cardiolipin-specific deacylase 1, mitochondrial; found in 2 microbes, among them Saccharomyces cerevisiae, Schizosaccharomyces pombe; source RHEA
CL(14:1(9Z)/15:1(11Z)/15:1(11Z)/24:1(11Z)) => 2-MLCL(14:1(9Z)/0:0/15:1(11Z)/24:1(11Z)); enzyme: Cardiolipin-specific deacylase 1, mitochondrial; found in 2 microbes, among them Saccharomyces cerevisiae, Schizosaccharomyces pombe; source RHEA
CL(14:1(9Z)/15:1(11Z)/15:1(11Z)/24:1(9Z)) => 2-MLCL(14:1(9Z)/0:0/15:1(11Z)/24:1(9Z)); enzyme: Cardiolipin-specific deacylase 1, mitochondrial; found in 2 microbes, among them Saccharomyces cerevisiae, Schizosaccharomyces pombe; source RHEA
CL(14:1(9Z)/15:1(11Z)/15:1(11Z)/26:0) => 2-MLCL(14:1(9Z)/0:0/15:1(11Z)/26:0); enzyme: Cardiolipin-specific deacylase 1, mitochondrial; found in 2 microbes, among them Saccharomyces cerevisiae, Schizosaccharomyces pombe; source RHEA
CL(14:1(9Z)/15:1(11Z)/15:1(11Z)/26:1(11Z)) => 2-MLCL(14:1(9Z)/0:0/15:1(11Z)/26:1(11Z)); enzyme: Cardiolipin-specific deacylase 1, mitochondrial; found in 2 microbes, among them Saccharomyces cerevisiae, Schizosaccharomyces pombe; source RHEA
CL(14:1(9Z)/15:1(11Z)/15:1(11Z)/28:0) => 2-MLCL(14:1(9Z)/0:0/15:1(11Z)/28:0); enzyme: Cardiolipin-specific deacylase 1, mitochondrial; found in 2 microbes, among them Saccharomyces cerevisiae, Schizosaccharomyces pombe; source RHEA
CL(14:1(9Z)/15:1(11Z)/15:1(11Z)/28:1(11Z)) => 2-MLCL(14:1(9Z)/0:0/15:1(11Z)/28:1(11Z)); enzyme: Cardiolipin-specific deacylase 1, mitochondrial; found in 2 microbes, among them Saccharomyces cerevisiae, Schizosaccharomyces pombe; source RHEA
CL(14:1(9Z)/15:1(11Z)/15:1(9Z)/16:0) => 2-MLCL(14:1(9Z)/0:0/15:1(9Z)/16:0); enzyme: Cardiolipin-specific deacylase 1, mitochondrial; found in 2 microbes, among them Saccharomyces cerevisiae, Schizosaccharomyces pombe; source RHEA
CL(14:1(9Z)/15:1(11Z)/15:1(9Z)/16:1(11Z)) => 2-MLCL(14:1(9Z)/0:0/15:1(9Z)/16:1(11Z)); enzyme: Cardiolipin-specific deacylase 1, mitochondrial; found in 2 microbes, among them Saccharomyces cerevisiae, Schizosaccharomyces pombe; source RHEA
CL(14:1(9Z)/15:1(11Z)/15:1(9Z)/16:1(9Z)) => 2-MLCL(14:1(9Z)/0:0/15:1(9Z)/16:1(9Z)); enzyme: Cardiolipin-specific deacylase 1, mitochondrial; found in 2 microbes, among them Saccharomyces cerevisiae, Schizosaccharomyces pombe; source RHEA
CL(14:1(9Z)/15:1(11Z)/15:1(9Z)/18:0) => 2-MLCL(14:1(9Z)/0:0/15:1(9Z)/18:0); enzyme: Cardiolipin-specific deacylase 1, mitochondrial; found in 2 microbes, among them Saccharomyces cerevisiae, Schizosaccharomyces pombe; source RHEA
CL(14:1(9Z)/15:1(11Z)/15:1(9Z)/18:1(11Z)) => 2-MLCL(14:1(9Z)/0:0/15:1(9Z)/18:1(11Z)); enzyme: Cardiolipin-specific deacylase 1, mitochondrial; found in 2 microbes, among them Saccharomyces cerevisiae, Schizosaccharomyces pombe; source RHEA
CL(14:1(9Z)/15:1(11Z)/15:1(9Z)/18:1(9Z)) => 2-MLCL(14:1(9Z)/0:0/15:1(9Z)/18:1(9Z)); enzyme: Cardiolipin-specific deacylase 1, mitochondrial; found in 2 microbes, among them Saccharomyces cerevisiae, Schizosaccharomyces pombe; source RHEA
CL(14:1(9Z)/15:1(11Z)/15:1(9Z)/20:0) => 2-MLCL(14:1(9Z)/0:0/15:1(9Z)/20:0); enzyme: Cardiolipin-specific deacylase 1, mitochondrial; found in 2 microbes, among them Saccharomyces cerevisiae, Schizosaccharomyces pombe; source RHEA
CL(14:1(9Z)/15:1(11Z)/15:1(9Z)/20:1(11Z)) => 2-MLCL(14:1(9Z)/0:0/15:1(9Z)/20:1(11Z)); enzyme: Cardiolipin-specific deacylase 1, mitochondrial; found in 2 microbes, among them Saccharomyces cerevisiae, Schizosaccharomyces pombe; source RHEA
CL(14:1(9Z)/15:1(11Z)/15:1(9Z)/20:1(13Z)) => 2-MLCL(14:1(9Z)/0:0/15:1(9Z)/20:1(13Z)); enzyme: Cardiolipin-specific deacylase 1, mitochondrial; found in 2 microbes, among them Saccharomyces cerevisiae, Schizosaccharomyces pombe; source RHEA
CL(14:1(9Z)/15:1(11Z)/15:1(9Z)/22:0) => 2-MLCL(14:1(9Z)/0:0/15:1(9Z)/22:0); enzyme: Cardiolipin-specific deacylase 1, mitochondrial; found in 2 microbes, among them Saccharomyces cerevisiae, Schizosaccharomyces pombe; source RHEA
CL(14:1(9Z)/15:1(11Z)/15:1(9Z)/22:1(11Z)) => 2-MLCL(14:1(9Z)/0:0/15:1(9Z)/22:1(11Z)); enzyme: Cardiolipin-specific deacylase 1, mitochondrial; found in 2 microbes, among them Saccharomyces cerevisiae, Schizosaccharomyces pombe; source RHEA
CL(14:1(9Z)/15:1(11Z)/15:1(9Z)/22:1(9Z)) => 2-MLCL(14:1(9Z)/0:0/15:1(9Z)/22:1(9Z)); enzyme: Cardiolipin-specific deacylase 1, mitochondrial; found in 2 microbes, among them Saccharomyces cerevisiae, Schizosaccharomyces pombe; source RHEA
CL(14:1(9Z)/15:1(11Z)/15:1(9Z)/24:0) => 2-MLCL(14:1(9Z)/0:0/15:1(9Z)/24:0); enzyme: Cardiolipin-specific deacylase 1, mitochondrial; found in 2 microbes, among them Saccharomyces cerevisiae, Schizosaccharomyces pombe; source RHEA
CL(14:1(9Z)/15:1(11Z)/15:1(9Z)/24:1(11Z)) => 2-MLCL(14:1(9Z)/0:0/15:1(9Z)/24:1(11Z)); enzyme: Cardiolipin-specific deacylase 1, mitochondrial; found in 2 microbes, among them Saccharomyces cerevisiae, Schizosaccharomyces pombe; source RHEA
CL(14:1(9Z)/15:1(11Z)/15:1(9Z)/24:1(9Z)) => 2-MLCL(14:1(9Z)/0:0/15:1(9Z)/24:1(9Z)); enzyme: Cardiolipin-specific deacylase 1, mitochondrial; found in 2 microbes, among them Saccharomyces cerevisiae, Schizosaccharomyces pombe; source RHEA
CL(14:1(9Z)/15:1(11Z)/15:1(9Z)/26:0) => 2-MLCL(14:1(9Z)/0:0/15:1(9Z)/26:0); enzyme: Cardiolipin-specific deacylase 1, mitochondrial; found in 2 microbes, among them Saccharomyces cerevisiae, Schizosaccharomyces pombe; source RHEA
CL(14:1(9Z)/15:1(11Z)/15:1(9Z)/26:1(11Z)) => 2-MLCL(14:1(9Z)/0:0/15:1(9Z)/26:1(11Z)); enzyme: Cardiolipin-specific deacylase 1, mitochondrial; found in 2 microbes, among them Saccharomyces cerevisiae, Schizosaccharomyces pombe; source RHEA
CL(14:1(9Z)/15:1(11Z)/15:1(9Z)/28:0) => 2-MLCL(14:1(9Z)/0:0/15:1(9Z)/28:0); enzyme: Cardiolipin-specific deacylase 1, mitochondrial; found in 2 microbes, among them Saccharomyces cerevisiae, Schizosaccharomyces pombe; source RHEA
CL(14:1(9Z)/15:1(11Z)/15:1(9Z)/28:1(11Z)) => 2-MLCL(14:1(9Z)/0:0/15:1(9Z)/28:1(11Z)); enzyme: Cardiolipin-specific deacylase 1, mitochondrial; found in 2 microbes, among them Saccharomyces cerevisiae, Schizosaccharomyces pombe; source RHEA
CL(14:1(9Z)/15:1(11Z)/16:0/23:1(11Z)) => 2-MLCL(16:0/23:1(11Z)/14:1(9Z)/0:0); enzyme: Cardiolipin-specific deacylase 1, mitochondrial; found in 2 microbes, among them Saccharomyces cerevisiae, Schizosaccharomyces pombe; source RHEA
CL(14:1(9Z)/15:1(11Z)/16:0/23:1(9Z)) => 2-MLCL(16:0/23:1(9Z)/14:1(9Z)/0:0); enzyme: Cardiolipin-specific deacylase 1, mitochondrial; found in 2 microbes, among them Saccharomyces cerevisiae, Schizosaccharomyces pombe; source RHEA
CL(14:1(9Z)/15:1(11Z)/16:0/25:0) => 2-MLCL(16:0/25:0/14:1(9Z)/0:0); enzyme: Cardiolipin-specific deacylase 1, mitochondrial; found in 2 microbes, among them Saccharomyces cerevisiae, Schizosaccharomyces pombe; source RHEA
CL(14:1(9Z)/15:1(11Z)/16:0/25:1(11Z)) => 2-MLCL(16:0/25:1(11Z)/14:1(9Z)/0:0); enzyme: Cardiolipin-specific deacylase 1, mitochondrial; found in 2 microbes, among them Saccharomyces cerevisiae, Schizosaccharomyces pombe; source RHEA
CL(14:1(9Z)/15:1(11Z)/16:0/25:1(9Z)) => 2-MLCL(16:0/25:1(9Z)/14:1(9Z)/0:0); enzyme: Cardiolipin-specific deacylase 1, mitochondrial; found in 2 microbes, among them Saccharomyces cerevisiae, Schizosaccharomyces pombe; source RHEA
CL(14:1(9Z)/15:1(11Z)/16:0/27:0) => 2-MLCL(16:0/27:0/14:1(9Z)/0:0); enzyme: Cardiolipin-specific deacylase 1, mitochondrial; found in 2 microbes, among them Saccharomyces cerevisiae, Schizosaccharomyces pombe; source RHEA
CL(14:1(9Z)/15:1(11Z)/16:0/27:1(11Z)) => 2-MLCL(16:0/27:1(11Z)/14:1(9Z)/0:0); enzyme: Cardiolipin-specific deacylase 1, mitochondrial; found in 2 microbes, among them Saccharomyces cerevisiae, Schizosaccharomyces pombe; source RHEA
CL(14:1(9Z)/15:1(11Z)/16:0/27:1(9Z)) => 2-MLCL(16:0/27:1(9Z)/14:1(9Z)/0:0); enzyme: Cardiolipin-specific deacylase 1, mitochondrial; found in 2 microbes, among them Saccharomyces cerevisiae, Schizosaccharomyces pombe; source RHEA
CL(14:1(9Z)/15:1(11Z)/16:1(11Z)/23:1(11Z)) => 2-MLCL(16:1(11Z)/23:1(11Z)/14:1(9Z)/0:0); enzyme: Cardiolipin-specific deacylase 1, mitochondrial; found in 2 microbes, among them Saccharomyces cerevisiae, Schizosaccharomyces pombe; source RHEA
CL(14:1(9Z)/15:1(11Z)/16:1(11Z)/23:1(9Z)) => 2-MLCL(16:1(11Z)/23:1(9Z)/14:1(9Z)/0:0); enzyme: Cardiolipin-specific deacylase 1, mitochondrial; found in 2 microbes, among them Saccharomyces cerevisiae, Schizosaccharomyces pombe; source RHEA
CL(14:1(9Z)/15:1(11Z)/16:1(11Z)/25:0) => 2-MLCL(16:1(11Z)/25:0/14:1(9Z)/0:0); enzyme: Cardiolipin-specific deacylase 1, mitochondrial; found in 2 microbes, among them Saccharomyces cerevisiae, Schizosaccharomyces pombe; source RHEA
CL(14:1(9Z)/15:1(11Z)/16:1(11Z)/25:1(11Z)) => 2-MLCL(16:1(11Z)/25:1(11Z)/14:1(9Z)/0:0); enzyme: Cardiolipin-specific deacylase 1, mitochondrial; found in 2 microbes, among them Saccharomyces cerevisiae, Schizosaccharomyces pombe; source RHEA
CL(14:1(9Z)/15:1(11Z)/16:1(11Z)/25:1(9Z)) => 2-MLCL(16:1(11Z)/25:1(9Z)/14:1(9Z)/0:0); enzyme: Cardiolipin-specific deacylase 1, mitochondrial; found in 2 microbes, among them Saccharomyces cerevisiae, Schizosaccharomyces pombe; source RHEA
CL(14:1(9Z)/15:1(11Z)/16:1(11Z)/27:0) => 2-MLCL(16:1(11Z)/27:0/14:1(9Z)/0:0); enzyme: Cardiolipin-specific deacylase 1, mitochondrial; found in 2 microbes, among them Saccharomyces cerevisiae, Schizosaccharomyces pombe; source RHEA
CL(14:1(9Z)/15:1(11Z)/16:1(11Z)/27:1(11Z)) => 2-MLCL(16:1(11Z)/27:1(11Z)/14:1(9Z)/0:0); enzyme: Cardiolipin-specific deacylase 1, mitochondrial; found in 2 microbes, among them Saccharomyces cerevisiae, Schizosaccharomyces pombe; source RHEA
CL(14:1(9Z)/15:1(11Z)/16:1(11Z)/27:1(9Z)) => 2-MLCL(16:1(11Z)/27:1(9Z)/14:1(9Z)/0:0); enzyme: Cardiolipin-specific deacylase 1, mitochondrial; found in 2 microbes, among them Saccharomyces cerevisiae, Schizosaccharomyces pombe; source RHEA
CL(14:1(9Z)/15:1(11Z)/16:1(9Z)/23:1(11Z)) => 2-MLCL(16:1(9Z)/23:1(11Z)/14:1(9Z)/0:0); enzyme: Cardiolipin-specific deacylase 1, mitochondrial; found in 2 microbes, among them Saccharomyces cerevisiae, Schizosaccharomyces pombe; source RHEA
CL(14:1(9Z)/15:1(11Z)/16:1(9Z)/23:1(9Z)) => 2-MLCL(16:1(9Z)/23:1(9Z)/14:1(9Z)/0:0); enzyme: Cardiolipin-specific deacylase 1, mitochondrial; found in 2 microbes, among them Saccharomyces cerevisiae, Schizosaccharomyces pombe; source RHEA
CL(14:1(9Z)/15:1(11Z)/16:1(9Z)/25:0) => 2-MLCL(16:1(9Z)/25:0/14:1(9Z)/0:0); enzyme: Cardiolipin-specific deacylase 1, mitochondrial; found in 2 microbes, among them Saccharomyces cerevisiae, Schizosaccharomyces pombe; source RHEA
CL(14:1(9Z)/15:1(11Z)/16:1(9Z)/25:1(11Z)) => 2-MLCL(16:1(9Z)/25:1(11Z)/14:1(9Z)/0:0); enzyme: Cardiolipin-specific deacylase 1, mitochondrial; found in 2 microbes, among them Saccharomyces cerevisiae, Schizosaccharomyces pombe; source RHEA
CL(14:1(9Z)/15:1(11Z)/16:1(9Z)/25:1(9Z)) => 2-MLCL(16:1(9Z)/25:1(9Z)/14:1(9Z)/0:0); enzyme: Cardiolipin-specific deacylase 1, mitochondrial; found in 2 microbes, among them Saccharomyces cerevisiae, Schizosaccharomyces pombe; source RHEA
CL(14:1(9Z)/15:1(11Z)/16:1(9Z)/27:0) => 2-MLCL(16:1(9Z)/27:0/14:1(9Z)/0:0); enzyme: Cardiolipin-specific deacylase 1, mitochondrial; found in 2 microbes, among them Saccharomyces cerevisiae, Schizosaccharomyces pombe; source RHEA
CL(14:1(9Z)/15:1(11Z)/16:1(9Z)/27:1(11Z)) => 2-MLCL(16:1(9Z)/27:1(11Z)/14:1(9Z)/0:0); enzyme: Cardiolipin-specific deacylase 1, mitochondrial; found in 2 microbes, among them Saccharomyces cerevisiae, Schizosaccharomyces pombe; source RHEA
CL(14:1(9Z)/15:1(11Z)/16:1(9Z)/27:1(9Z)) => 2-MLCL(16:1(9Z)/27:1(9Z)/14:1(9Z)/0:0); enzyme: Cardiolipin-specific deacylase 1, mitochondrial; found in 2 microbes, among them Saccharomyces cerevisiae, Schizosaccharomyces pombe; source RHEA
CL(14:1(9Z)/15:1(11Z)/18:0/23:1(11Z)) => 2-MLCL(18:0/23:1(11Z)/14:1(9Z)/0:0); enzyme: Cardiolipin-specific deacylase 1, mitochondrial; found in 2 microbes, among them Saccharomyces cerevisiae, Schizosaccharomyces pombe; source RHEA
CL(14:1(9Z)/15:1(11Z)/18:0/23:1(9Z)) => 2-MLCL(18:0/23:1(9Z)/14:1(9Z)/0:0); enzyme: Cardiolipin-specific deacylase 1, mitochondrial; found in 2 microbes, among them Saccharomyces cerevisiae, Schizosaccharomyces pombe; source RHEA
CL(14:1(9Z)/15:1(11Z)/18:0/25:0) => 2-MLCL(18:0/25:0/14:1(9Z)/0:0); enzyme: Cardiolipin-specific deacylase 1, mitochondrial; found in 2 microbes, among them Saccharomyces cerevisiae, Schizosaccharomyces pombe; source RHEA
CL(14:1(9Z)/15:1(11Z)/18:0/25:1(11Z)) => 2-MLCL(18:0/25:1(11Z)/14:1(9Z)/0:0); enzyme: Cardiolipin-specific deacylase 1, mitochondrial; found in 2 microbes, among them Saccharomyces cerevisiae, Schizosaccharomyces pombe; source RHEA
CL(14:1(9Z)/15:1(11Z)/18:0/25:1(9Z)) => 2-MLCL(18:0/25:1(9Z)/14:1(9Z)/0:0); enzyme: Cardiolipin-specific deacylase 1, mitochondrial; found in 2 microbes, among them Saccharomyces cerevisiae, Schizosaccharomyces pombe; source RHEA
CL(14:1(9Z)/15:1(11Z)/18:1(11Z)/23:1(11Z)) => 2-MLCL(18:1(11Z)/23:1(11Z)/14:1(9Z)/0:0); enzyme: Cardiolipin-specific deacylase 1, mitochondrial; found in 2 microbes, among them Saccharomyces cerevisiae, Schizosaccharomyces pombe; source RHEA
CL(14:1(9Z)/15:1(11Z)/18:1(11Z)/23:1(9Z)) => 2-MLCL(18:1(11Z)/23:1(9Z)/14:1(9Z)/0:0); enzyme: Cardiolipin-specific deacylase 1, mitochondrial; found in 2 microbes, among them Saccharomyces cerevisiae, Schizosaccharomyces pombe; source RHEA
CL(14:1(9Z)/15:1(11Z)/18:1(11Z)/25:0) => 2-MLCL(18:1(11Z)/25:0/14:1(9Z)/0:0); enzyme: Cardiolipin-specific deacylase 1, mitochondrial; found in 2 microbes, among them Saccharomyces cerevisiae, Schizosaccharomyces pombe; source RHEA
CL(14:1(9Z)/15:1(11Z)/18:1(11Z)/25:1(11Z)) => 2-MLCL(18:1(11Z)/25:1(11Z)/14:1(9Z)/0:0); enzyme: Cardiolipin-specific deacylase 1, mitochondrial; found in 2 microbes, among them Saccharomyces cerevisiae, Schizosaccharomyces pombe; source RHEA
CL(14:1(9Z)/15:1(11Z)/18:1(11Z)/25:1(9Z)) => 2-MLCL(18:1(11Z)/25:1(9Z)/14:1(9Z)/0:0); enzyme: Cardiolipin-specific deacylase 1, mitochondrial; found in 2 microbes, among them Saccharomyces cerevisiae, Schizosaccharomyces pombe; source RHEA
CL(14:1(9Z)/15:1(11Z)/18:1(9Z)/23:1(11Z)) => 2-MLCL(18:1(9Z)/23:1(11Z)/14:1(9Z)/0:0); enzyme: Cardiolipin-specific deacylase 1, mitochondrial; found in 2 microbes, among them Saccharomyces cerevisiae, Schizosaccharomyces pombe; source RHEA
CL(14:1(9Z)/15:1(11Z)/18:1(9Z)/23:1(9Z)) => 2-MLCL(18:1(9Z)/23:1(9Z)/14:1(9Z)/0:0); enzyme: Cardiolipin-specific deacylase 1, mitochondrial; found in 2 microbes, among them Saccharomyces cerevisiae, Schizosaccharomyces pombe; source RHEA
CL(14:1(9Z)/15:1(11Z)/18:1(9Z)/25:0) => 2-MLCL(18:1(9Z)/25:0/14:1(9Z)/0:0); enzyme: Cardiolipin-specific deacylase 1, mitochondrial; found in 2 microbes, among them Saccharomyces cerevisiae, Schizosaccharomyces pombe; source RHEA
CL(14:1(9Z)/15:1(11Z)/18:1(9Z)/25:1(11Z)) => 2-MLCL(18:1(9Z)/25:1(11Z)/14:1(9Z)/0:0); enzyme: Cardiolipin-specific deacylase 1, mitochondrial; found in 2 microbes, among them Saccharomyces cerevisiae, Schizosaccharomyces pombe; source RHEA
CL(14:1(9Z)/15:1(11Z)/18:1(9Z)/25:1(9Z)) => 2-MLCL(18:1(9Z)/25:1(9Z)/14:1(9Z)/0:0); enzyme: Cardiolipin-specific deacylase 1, mitochondrial; found in 2 microbes, among them Saccharomyces cerevisiae, Schizosaccharomyces pombe; source RHEA
CL(14:1(9Z)/15:1(11Z)/20:0/23:1(11Z)) => 2-MLCL(20:0/23:1(11Z)/14:1(9Z)/0:0); enzyme: Cardiolipin-specific deacylase 1, mitochondrial; found in 2 microbes, among them Saccharomyces cerevisiae, Schizosaccharomyces pombe; source RHEA
CL(14:1(9Z)/15:1(11Z)/20:0/23:1(9Z)) => 2-MLCL(20:0/23:1(9Z)/14:1(9Z)/0:0); enzyme: Cardiolipin-specific deacylase 1, mitochondrial; found in 2 microbes, among them Saccharomyces cerevisiae, Schizosaccharomyces pombe; source RHEA
CL(14:1(9Z)/15:1(11Z)/20:1(11Z)/23:1(11Z)) => 2-MLCL(20:1(11Z)/23:1(11Z)/14:1(9Z)/0:0); enzyme: Cardiolipin-specific deacylase 1, mitochondrial; found in 2 microbes, among them Saccharomyces cerevisiae, Schizosaccharomyces pombe; source RHEA
CL(14:1(9Z)/15:1(11Z)/20:1(11Z)/23:1(9Z)) => 2-MLCL(20:1(11Z)/23:1(9Z)/14:1(9Z)/0:0); enzyme: Cardiolipin-specific deacylase 1, mitochondrial; found in 2 microbes, among them Saccharomyces cerevisiae, Schizosaccharomyces pombe; source RHEA
CL(14:1(9Z)/15:1(11Z)/20:1(13Z)/23:1(11Z)) => 2-MLCL(20:1(13Z)/23:1(11Z)/14:1(9Z)/0:0); enzyme: Cardiolipin-specific deacylase 1, mitochondrial; found in 2 microbes, among them Saccharomyces cerevisiae, Schizosaccharomyces pombe; source RHEA

Reaction type: Deacylation